Possible Homo sapiens genes, matched automatically to the figure's text: CASP1, CASP2, CASP8, CASP9, CASP14, CASP12, CASP3, CASP4, CASP5, CASP6, CASP7, CASP10

Caption: Type of cell death for neutrophil in organ injury. During solid organ injury, neutrophils could be prompted to undergo caspase-dependent apoptosis, which results in controlled dissolution of cell into apoptotic bodies containing cellular debris to prevent immune and inflammatory responses. Neutrophil extracellular traps (NETs) form via two pathways. The first is through lytic NETosis, a cell death pathway characterised by nuclear de-lobulation and disintegration of the nuclear envelope, which precedes loss of cellular polarisation, chromatin de-condensation and plasma membrane rupture. The second mechanism involves the non-lytic form of NETosis, which is not associated with cellular death but prompts expulsion of nuclear chromatin together with release of granule proteins through degranulation. These components can assemble in the extracellular space into NETs, leaving behind enucleated cytoplasts that continue to ingest microorganisms []. In addition, neutrophils could undergo unregulated necrosis that does not involve specific molecular pathways, with uncontrolled release of cellular debris acting as danger-associated molecular patterns (DAMPs) to trigger pro-inflammatory response.
Paper: The Role of Neutrophil NETosis in Organ Injury: Novel Inflammatory Cell Death Mechanisms. Zhen Cahilog, et al. Inflammation. 2020;43(6):2021-2032. PMC7443373, Fig. 1
Pathway figure: Type of cell death for neutrophil in organ injury
